MntR regulon
Enterobacter sp. 638, RegPrecise 3

Biological process: Manganese homeostasis
Effector: Manganese ion, (Mn2+)
Regulator family: DtxR
Regulator locus tag: Ent638_1304
Regulog: MntR - Enterobacteriales
Regulator type: Transcription factor
Regulation mode: repressor
Size: 8 genes in 4 operons
Method: comparative genomics reconstruction; positions are relative to the first gene's start codon

Regulated operons:
- mntH. Site: AAACATAGCAAAGGCTATATCT at -34 (score 6.8). Genes: mntH (Ent638_2926): Manganese transporter, NRAMP family.
- sitA-sitB-sitC-sitD. Sites: AAATATAGCCTATGCTATATAA at -75 (score 6.2); TAAGATAGCACAGGCTAATTTT at -56 (score 5.3). Genes: sitA (Ent638_1111): Iron and manganese ABC transporter, substrate-binding protein; sitB (Ent638_1112): Iron and manganese ABC transporter, ATP-binding protein; sitC (Ent638_1113): Iron and manganese ABC transporter, permease protein 1; sitD (Ent638_1114): Iron and manganese ABC transporter, permease protein 2.
- mntR-ybiR. Site: AGATATAGCACAGGCTATATTG at -128 (score 6.9). Genes: mntR (Ent638_1304): Manganese homeostasis transcriptional regulator MntR, DtxR family; ybiR (Ent638_1305): Predicted divalent ion symporter, PF03600.
- mntP. Sites: AATTATAGCAGAGGCTATATTT at -356 (score 6.3); ATATATAGCCATCGCTATATTC at -313 (score 5.5). Genes: mntP (Ent638_2390): Manganese efflux pump.
